Biotransformation rule bt0330: 1-halo or 1-pseudohalo-s-Triazine -> 1-hydroxy-s-Triazine (EAWAG-BBD)

Aerobic Likelihood: Likely
EAWAG-BBD Reaction(s):
- Atrazine (CCNc1nc(Cl)nc(NC(C)C)n1) + H2O => Hydroxyatrazine (CCNc1nc(O)nc(NC(C)C)n1) + HCl; catalysed by atrazine chlorohydrolase (EC 3.8.1.8); reference: de Souza ML, Wackett LP, Boundy-Mills KL, Mandelbaum RT, Sadowsky MJ. Appl Environ Microbiol (1995) 61(9): 3373-8.
- 2-Chloro-4-hydroxy-6-amino-1,3,5-triazine (Nc1nc(O)nc(Cl)n1) + OH- => 2,4-Dihydroxy-6-amino-1,3,5-triazine (Nc1nc(O)nc(O)n1) + Cl-; catalysed by hydroxydechloroatrazine ethylaminohydrolase (EC 3.5.99.3); reference: Seffernick JL, Shapir N, Schoeb M, Johnson G, Sadowsky MJ, Wackett LP. Appl Environ Microbiol (2002) 68(9): 4672-5.
- N-Cyclopropylammeline (Nc1nc(O)nc(NC2CC2)n1) + H2O => N-Cyclopropylammelide (Oc1nc(O)nc(NC2CC2)n1) + NH3; catalysed by N-cyclopropylammeline deaminase (EC 3.5.4.-); reference: Cook AM, Grossenbacher H, Hutter R. Biochem J (1984) 222(2): 315-20.
- Cyromazine (Nc1nc(N)nc(NC2CC2)n1) + H2O => N-Cyclopropylammeline (Nc1nc(O)nc(NC2CC2)n1) + NH3; catalysed by N-cyclopropylmelamine deaminase (EC 3.5.4.-); reference: Cook AM, Grossenbacher H, Hutter R. Biochem J (1984) 222(2): 315-20.
- Deisopropylatrazine (CCNc1nc(N)nc(Cl)n1) + H2O => Deisopropylhydroxyatrazine (CCNc1nc(N)nc(O)n1) + HCl; catalysed by N-ethylammeline chlorohydrolase (EC 3.8.1.-); reference: Shao ZQ, Seffens W, Mulbry W, Behki RM. J Bacteriol (1995) 177(20): 5748-55.
- Deisopropyldeethylatrazine (Nc1nc(N)nc(Cl)n1) + H2O => 2-Chloro-4-hydroxy-6-amino-1,3,5-triazine (Nc1nc(O)nc(Cl)n1) + NH3; catalysed by N-ethylammeline chlorohydrolase (EC 3.8.1.-); reference: Cook AM, Grossenbacher H, Hutter R. Biochem J (1984) 222(2): 315-20.
- Deisopropylhydroxyatrazine (CCNc1nc(N)nc(O)n1) + H2O => 2,4-Dihydroxy-6-(N'-ethyl)amino-1,3,5-triazine (CCNc1nc(O)nc(O)n1) + NH3; catalysed by deisopropylhydroxyatrazine aminohydrolase (EC 3.5.99.-); reference: Cook, A. M., & Hutter, R. (1984). Deethylsimazine: Bacterial Dechlorination, Deamination, and Complete Degradation. Journal of Agricultural and Food Chemistry, 32, 581-585.
- 2,4-Dihydroxy-6-amino-1,3,5-triazine (Nc1nc(O)nc(O)n1) + H2O + H+ => Cyanuric acid (Oc1nc(O)nc(O)n1) + NH4+; catalysed by N-isopropylammelide isopropylaminohydrolase (EC 3.5.99.4); reference: Shapir N, Osborne JP, Johnson G, Sadowsky MJ, Wackett LP. J Bacteriol (2002) 184(19): 5376-84.
Comments:
Based on Seffernick et al., 2000.
Similarities:
bt0022: Halomethyl derivative --> 1-Methylalcohol derivative
Enzymes whose known reactions match this rule in silico (enviLink):  (EC 3.5.4.-); N-isopropylammelide isopropylaminohydrolase (EC 3.5.4.42); hydroxydechloroatrazine ethylaminohydrolase (EC 3.5.4.43); melamine deaminase (EC 3.5.4.45); deisopropylhydroxyatrazine aminohydrolase (EC 3.5.99.-);  (EC 3.8.1.-); atrazine chlorohydrolase (EC 3.8.1.8).